Activation of Nrf2 in S
Mechanisms of Keap1/Nrf2 modulation in bacterial infections: implications in persistence and clearance. Marco Antonio Romero-Durán, et al. Front Immunol. 2024;15(NA). PMC11700987, F3

Activation of Nrf2 in S. pneumoniae and M. tuberculosis infections. (A) The inflammatory and redox response to S. pneumoniae infection (green spheres) in lung epithelial cells is initiated by their interaction with pattern recognition receptors (PRRs) that stimulate the activation of the inflammatory response mediated by NF-κB, which translocates to the nucleus and promotes the expression of TNF-α, iNOS, and COX-2. Simultaneously, S. pneumoniae induces the generation of mitochondrial reactive species (i.e. H2O2). An increment of H2O2 activates the transcription factor Nrf2. This in turn promotes expression of antioxidant and autophagy genes, allowing elimination of H2O2, promoting bacterial phagocytosis, and reducing the inflammatory response by blocking the nuclear translocation of NF-κB. (B) M. tuberculosis (purple rods) uses a mechanism very similar to that employed by S. pneumoniae because it interacts specifically with host cell TLRs, activating NF-κB-mediated inflammation. At the same time, the increase in H2O2 upon infection activates Nrf2, which promotes the expression of antioxidant enzymes thereby re-establishing cellular homeostasis, reducing inflammation, and favoring bacterial clearance through the autophagosome pathway. (C) Nrf2 activation by molecules such as SFN, TBHQ, and resveratrol, among others, restores the host redox imbalance, tissue damage and inflammation. These compounds are also able to regulate bacterial persistence and burden by inducing the expression of genes targeting autophagy. ARE, antioxidant response element; CBP, creb-binding protein; COX-2, Cyclooxygenase-2; H2O2, hydrogen peroxide; IκBα, inhibitor of nuclear factor kappa b; IKKβ, inhibitory kappa kinase beta; Keap1, kelch-like ECH-associated protein 1; NF-κB, factor nuclear factor kappa b; Nrf2, nuclear transcription factor erythroid 2-related factor 2; P300, e1a binding protein p300; PRRs, pattern recognition receptors; ROS, reactive oxygen species; SFN, sulforaphane; sMaF, small aponeurotic muscle fibrosarcoma proteins; TLRs, toll-like receptors; TNF-α, tumor necrosis factor-α; tBHQ, tert-butylhydroquinone; iNOS, inducible nitric oxide synthase

Candidate Homo sapiens genes, from OCR of the figure and alias matching: SFN, KEAP1, TNF, MAF
